Crowdsourcing Network Inference: The DREAM Predictive Signaling Network Challenge
Crowdsourcing Network Inference: The DREAM Predictive Signaling Network Challenge. Robert J. Prill, et al. Sci Signal. ;4(189):mr7-mr7. PMC3465072, Fig. 1

(A) Experimental approach: HepG2 cells were pretreated with four different inhibitors and subsequently stimulated with four different ligands. For each combination of inhibitor and ligand, the phosphorylation activity of seven proteins or groups of protein isoforms was measured. (B) PKN pathway map (derived from the Ingenuity database) summarizing the signaling pathway relevant to the DREAM4 phosphoproteomics challenge. Green, ligands used as stimuli; red, proteins that were inhibited with small-molecule inhibitors but the phosphorylation status of which was not measured; blue, proteins that were measured in all experiments but were not targeted by small molecule inhibitors; purple, proteins targeted by small molecule inhibitors and also for which phosphorylation status was measured; gray, proteins known to be part of the network but were neither measured nor targeted by small-molecule inhibitors in the data sets supplied for the challenge. (C) Summary of the compressed model networks with edges weighted according to the frequency of their appearance in the networks submitted by each team. Only ligands, measured phosphoproteins, and proteins targeted by small-molecule inhibitors are included. Black arrows correspond to compressed interactions from the figure in (B), in which an edge exists between two nodes if there is a path from the source to the target nodes in the PKN. The thicknesses of the black arrows correspond to the number of teams that used an interaction to account for the training set (the thickest edge was used by 12 teams, whereas the thinnest was used by just one team). The red arrows are the most frequently predicted interactions that were not present in the PKN. Both the left and right networks were created with Cytoscape (http://www.cytoscape.org/). The protein ERK1/2 represents both ERK1 and -2, and JNK represents JNK1, -2, and -3.

Candidate Homo sapiens genes, from OCR of the figure and alias matching: IGF1, TGFA, EGFR, GRB2, IRS1, TRAF2, TRAF6, PDK1, MAP3K1, RAF1
